Ortholog: ureidomalonase
KEGG ortholog K19795
EC: 3.5.1.95

## Reactions catalysed
  3-Oxo-3-ureidopropanoate + H2O <=> Malonate + Urea (R07629)
  3-Oxo-3-ureidoisobutyrate + H2O <=> Methylmalonate + Urea (R10778)

## Pathways
  Pyrimidine metabolism (map00240)
  Metabolic pathways (map01100)

## Functional classification
  Enzymes > 3. Hydrolases > 3.5  Acting on carbon-nitrogen bonds, other than peptide bonds > 3.5.1  In linear amides > 3.5.1.95  N-malonylurea hydrolase

## Cross-references
  GO: 0033970

## References
  Horinouchi N et al. Oxidative pyrimidine metabolism in Rhodococcus erythropolis useful for valuable nucleoside synthesis: Discovery of a novel amidohydorolase, ureidomalonase. Biocatal Agric Biotechnol 1:264-266 (2012) doi:10.1016/j.bcab.2012.03.011
